Caption: Sre1 pathway in wild-type S. pombe. Chemical species are described under “Results”; rate coefficients are given in .
Paper: Ergosterol Regulates Sterol Regulatory Element Binding Protein (SREBP) Cleavage in Fission Yeast. Joshua R. Porter, et al. J Biol Chem. 2010 Dec 24;285(52):41051-41061. PMC3003404, FIGURE 1
Pathway figure: Sre1 pathway in wild-type S
